Pathway figure: Vital Roles of LINC00662 in Human Cancers
Paper: The Vital Roles of LINC00662 in Human Cancers. Yuting He, et al. Front Cell Dev Biol. 2021;9:711352. PMC8329443, F3
Automatic matches of the figure's words to Homo sapiens gene names (unchecked): LINC00662, FRMD6-AS2, LATS1, MST1, SAV1, FRMD6

Caption: A schematic representation of LINC00662 involved in the Hippo signaling pathway. LINC00662 regulates YAP1 through the sponging of miR-497-5p, similar to the ERK signaling-pathway mechanism. Activation of the Hippo signaling pathway promotes cell proliferation, tissue repair, and homeostatic maintenance.
